Thyroglobulin L-tyrosine (cpd16536) in ModelSEED biochemistry

formula C10H10N2O3R2, charge 0, mass 242.0; SMILES *NC(=O)[C@H](Cc1ccc(O)cc1)NC(*)=O

Synonyms: [Thyroglobulin]-L-tyrosine; [thyroglobulin]-L-tyrosine

KEGG C16733

Formed in:
- L-Tyrosyl-tRNA(Tyr) <=> Thyroglobulin L-tyrosine (rxn12162)
Consumed in:
- I2 + Thyroglobulin L-tyrosine <=> H+ + HI + Thyroglobulin 3-Iodotyrosine (rxn12163, EC 1.11.1.8)
- I2 + Thyroglobulin L-tyrosine <=> H+ + I- + Thyroglobulin 3-Iodotyrosine (rxn39906)
- H2O2 + H+ + I- + Thyroglobulin L-tyrosine <=> 2 H2O + Thyroglobulin 3-Iodotyrosine (rxn52726)